Two classic pathways of necroptosis
The Pathogenesis of Necroptosis-Dependent Signaling Pathway in Cerebral Ischemic Disease. Yang Xu, et al. Behav Neurol. 2018;2018:6814393. PMC6081565, Figure 1

Two classic pathways of necroptosis. One of the classic pathways is RIP3 binding to RIP1 to form procedural necrosis complex II, which in turn binds to MLKL and mediates necroptosis of the mitochondrial pathway. The other is RIP1 binding to AIF, which translocated into the nucleus and mediates necroptosis of the nuclear pathway.

Possible Homo sapiens genes, matched automatically to the figure's text: TNF, MLKL, TRADD
